Organism: Homo sapiens
Source: miRTarBase
Content: experimentally tested microRNA to target interactions; genes are those of the organism named

Repressed targets with strong evidence (12):
- GSE1 (Gse1 coiled-coil protein): Luciferase reporter assay (site UUGCUCAAGAAGUAAUACGAC, UUGCUCAAGAAGUAACAGTAGA); PMID 26828271
- SNHG1 (small nucleolar RNA host gene 1): Luciferase reporter assay, Western blotting, qRT-PCR; PMID 32592199
- LDHA (lactate dehydrogenase A): Luciferase reporter assay, Western blotting, qRT-PCR (site UUUAAAGUCUUCUGAUGUCAU); PMID 34868902
- PAX3 (paired box 3): Luciferase reporter assay, Western blot (site GUAGUCA, UCGCAUA); PMID 27859625
- SPIN1 (spindlin 1): Immunohistochemistry, Luciferase reporter assay, Western blot; PMID 27171498
- MMP7 (matrix metallopeptidase 7): Immunohistochemistry, Luciferase reporter assay, qRT-PCR, Western blot; PMID 28189067
- SNAI2 (snail family transcriptional repressor 2): Luciferase reporter assay (site aucaauguuuacucgaa, auuuguguuuauu); PMID 26918943
- PKM (pyruvate kinase M1/2): Luciferase reporter assay, Western blotting, qRT-PCR (site AUAGAGCCUACCUGUAUGUCAA); PMID 34868902
- PROX1 (prospero homeobox 1): Immunohistochemistry, In situ hybridization, Luciferase reporter assay, qRT-PCR, Western blot; PMID 27725907
- PTPN11 (protein tyrosine phosphatase non-receptor type 11): Luciferase reporter assay, Western blot (site GCACAUGGCCUCCCUGAUGUCAG, AGGAAUACGUUUUAGGAUGUCAU); Luciferase reporter assay (site tactgccccccatgaggaaggaacagcaatggtgtcagt, tactgccccccatgaggaaggaacagcaatagtatcca); PMID 20700123, 26918448
- SOX12 (SRY-box transcription factor 12): Luciferase reporter assay, Western blotting, qRT-PCR; PMID 32592199
- POU2F2 (POU class 2 homeobox 2): Luciferase reporter assay, Western blotting, Immunoprecipitaion (IP), qRT-PCR (site AGUUGUCCAGAAUGUAUGUCAAG); PMID 31649850

Weak evidence from HITS-CLIP, PMID 19536157 (4):
FKRP, CT62, TENT5A, KCNS2

Weak evidence from HITS-CLIP, PMID 22927820 (1):
- ZNF716 (zinc finger protein 716)

Weak evidence from HITS-CLIP, PMID 23313552 (3):
KIAA0040, QPCTL, IRS2

Weak evidence from HITS-CLIP, PMID 23824327 (10):
ZFP82, CALHM5, CADM2, TMEM65, STC1, COA4, LAMTOR3, PDPN, ONECUT1, WDR26

Weak evidence from HITS-CLIP, PMID 27418678 (3):
- LPIN1 (lipin 1)
- NFATC2 (nuclear factor of activated T cells 2)
- PNRC1 (proline rich nuclear receptor coactivator 1)

Weak evidence from HITS-CLIP, PMID 28735896 (1):
NCKAP1

Weak evidence from PAR-CLIP, PMID 20371350 (3):
GTF3C4, KLHL15, ZNF516

Weak evidence from PAR-CLIP, PMID 21572407 (7):
- AFG2A (AAA ATPase AFG2A)
- CITED2 (Cbp/p300 interacting transactivator with ED-rich tail 2)
- FEM1B (fem-1 homolog B)
- FNIP1 (folliculin interacting protein 1)
- NUFIP2 (nuclear FMR1 interacting protein 2)
- SNRPA1 (small nuclear ribonucleoprotein polypeptide A')
- TP53RK (TP53 regulating kinase)

Weak evidence from PAR-CLIP, PMID 22012620 (9):
ADAM28 DDI2 FRY HEPHL1 NDFIP2 PTGER3 PTPN4 SLC7A11 USP46

Weak evidence from PAR-CLIP, PMID 22100165 (13):
- RPL7L1 (ribosomal protein L7 like 1)
- ZNF25 (zinc finger protein 25)
- FAM117B (family with sequence similarity 117 member B)
- TRIM38 (tripartite motif containing 38)
- C4orf50 (chromosome 4 open reading frame 50)
- CMTM6 (CKLF like MARVEL transmembrane domain containing 6)
- KLHL28 (kelch like family member 28)
- KLF5 (KLF transcription factor 5)
- ZBED3 (zinc finger BED-type containing 3)
- AADAC (arylacetamide deacetylase)
- PAIP2B (poly(A) binding protein interacting protein 2B)
- GLP2R (glucagon like peptide 2 receptor)
- DRC9 (dynein regulatory complex subunit 9)

Weak evidence from PAR-CLIP, PMID 22291592 (2):
- FUT4 (fucosyltransferase 4)
- SF1 (splicing factor 1)

Weak evidence from PAR-CLIP, PMID 23446348 (2):
PPIL4, SOX4

Weak evidence from PAR-CLIP, PMID 23592263 (3):
DYRK3, GNAL, POU2F1

Weak evidence from PAR-CLIP, PMID 24398324 (1):
UBE2D1

Weak evidence from PAR-CLIP, PMID 26701625 (3):
- SETD1B (SET domain containing 1B, histone lysine methyltransferase)
- SGTA (small glutamine rich tetratricopeptide repeat co-chaperone alpha)
- ZMIZ2 (zinc finger MIZ-type containing 2)

Weak evidence from PAR-CLIP, PMID 27292025 (2):
PXK, CEP57

microRNA: hsa-miR-489-3p
